Regulon: sucA regulon
Species: Ralstonia metallidurans CH34
Database: RegPrecise 3
Biological process: Tricarboxylic acid cycle
Regulator family: RF01070
Regulog: sucA - Ralstonia
Regulator type: RNA regulatory element
Size: 3 genes in 1 operons
Method: comparative genomics reconstruction; positions are relative to the first gene's start codon

Regulated operons:
Operon sucA-sucB-lpdA
  Element: TTTGCAATCCGCTAA... at -88 (score 76)
  sucA (Rmet_2050): 2-oxoglutarate dehydrogenase E1 component (EC 1.2.4.2)
  sucB (Rmet_2049): Dihydrolipoamide succinyltransferase component (E2) of 2-oxoglutarate dehydrogenase complex (EC 2.3.1.61)
  lpdA (Rmet_2048): Dihydrolipoamide dehydrogenase of 2-oxoglutarate dehydrogenase (EC 1.8.1.4)
